3,6,8-Trimethylallantoin (cpd15078) in ModelSEED biochemistry

formula C7H12N4O3, charge 0, mass 200.0; SMILES CNC(=O)N(C)c1[nH]c(=O)n(C)c1O; InChIKey YFLAGWBYHLIQEZ-UHFFFAOYSA-N

Synonyms: 1,3-dimethyl-1-(1-methyl-2,5-dioxo-4-imidazolidinyl)urea; CPD-12485

KEGG C16362; MetaCyc CPD-12485

Formed in:
- O2 + 2 H+ + 1,3,7-Trimethyluric acid => CO2 + 3,6,8-Trimethylallantoin (rxn07771, EC 1.7.3.3)
- 2 H2O + O2 + 1,3,7-Trimethyluric acid => CO2 + H2O2 + 3,6,8-Trimethylallantoin (rxn15710, EC 1.7.3.3)
- 2 H2O + 3 O2 + 4 H+ + 2 1,3,7-Trimethyluric acid => 2 CO2 + 2 H2O2 + 2 3,6,8-Trimethylallantoin (rxn31539)
- H+ + 3,6,8-trimethyl-2-oxo-4-hydroxy-4-carboxy-5-ureidoimidazoline => CO2 + 3,6,8-Trimethylallantoin (rxn45249)
Consumed in:
- 3,6,8-Trimethylallantoin => Glyoxalate + Methylurea + 1,3-Dimethylurea (rxn07772)
- 2 H2O + 3,6,8-Trimethylallantoin => Glyoxalate + H+ + Methylurea + 1,3-Dimethylurea (rxn15711)